Regulated entity: RHO
Type: protein
Organism: Homo sapiens
Identifier: P08100
Protein name: Rhodopsin

Curated causal relations that act on it:
- GRK1 (Rhodopsin kinase GRK1) up-regulates the activity of RHO by phosphorylation at Ser334 (PLGDDEAsATVSKTE), Ser338 (DEASATVsKTETSQV), Ser343 (TVSKTETsQVAPA).
  Evidence (PMID 8617805; in vitro): That light-dependent phosphorylation of Rho is mediated primarily by RK. Addition of an inhibitory antibody against rhodopsin kinase (RK) lowered phosphorylation at Ser334, Ser338, and Ser343, without changing the ratio between phosphorylation sites. upon illumination, Ser334c, Ser338, and Ser343 are phosphorylated.
- SP1 (Transcription factor Sp1) increases the expression of RHO by transcriptional regulation (indirect).
  Evidence (PMID 15781457; Homo sapiens, HEK-293 cell): Sp4 and Sp1 are activators of the rod opsin promoter
- SP4 (Transcription factor Sp4) increases the expression of RHO by transcriptional regulation (indirect).
  Evidence (PMID 15781457; Homo sapiens, HEK-293 cell): Sp4 and Sp1 are activators of the rod opsin promoter
- CRX (Cone-rod homeobox protein) represses the expression of RHO by transcriptional regulation (indirect).
  Evidence (PMID 15277472; Homo sapiens, HEK-293 cell): KLF15 repressed transactivation of rhodopsin and IRBP promoters alone and in combination with the transcriptional activators Crx and/or Nrl.
- KLF15 (Krueppel-like factor 15) represses the expression of RHO by transcriptional regulation (indirect).
  Evidence (PMID 15277472; Homo sapiens, HEK-293 cell): KLF15 repressed transactivation of rhodopsin and IRBP promoters alone and in combination with the transcriptional activators Crx and/or Nrl.
- NRL (Neural retina-specific leucine zipper protein) represses the expression of RHO by transcriptional regulation (indirect).
  Evidence (PMID 15277472; Homo sapiens, HEK-293 cell): KLF15 repressed transactivation of rhodopsin and IRBP promoters alone and in combination with the transcriptional activators Crx and/or Nrl.
- PRKCA (Protein kinase C alpha type) acts, with unknown effect, on RHO by phosphorylation at Thr336 (GDDEASAtVSKTETS), Ser343 (TVSKTETsQVAPA), Ser338 (DEASATVsKTETSQV), Ser334 (PLGDDEAsATVSKTE).
  Evidence (PMID 9099669; in vitro): Thus, the primary protein kinase C sites are Ser334 and Ser338, with minor phosphorylation of Thr335/336 and Ser343.
  Evidence (PMID 11910029; in vitro): Thus, the primary protein kinase C sites are Ser334 and Ser338, with minor phosphorylation of Thr335/336 and Ser343.